Recent Developments in the Significance and Therapeutic Relevance of Neuroactive Steroids – Introduction to the Special Issue
Recent Developments in the Significance and Therapeutic Relevance of Neuroactive Steroids – Introduction to the Special Issue. A. Leslie Morrow. Pharmacol Ther. ;116(1):1-6. PMC2047816

Neuroactive steroids are endogenous neuromodulators that can be synthesized de novo in the brain as well as adrenal glands, ovaries and testes (for review, see (). The biosynthetic pathway for these steroids is shown in . The inhibitory neuroactive steroids with potent GABAA receptor positive modulatory effects are highlighted in green, while the excitatory neuroactive steroids with weak GABAA receptor antagonist effects are highlighted in orange. Among these compounds, the 3α,5α- and 3α,5β- reduced metabolites of progesterone (; ), deoxycorticosterone (DOC) (; ), dihydroepiandrosterone (DHEA) (; ; ) and testosterone (; ) enhance GABAergic neurotransmission and produce inhibitory neurobehavioral effects such as anxiolytic, anticonvulsant and sedative actions. The excitatory neuroactive steroids include the sulfated derivatives of pregnenolone and DHEA () as well as the 3α,5α- and 3α,5β- reduced metabolites of cortisol ().
